Organism: Bos taurus
Type: enzyme
General function: Involved in calcium ion binding
Specific function: Modulates calcium-dependent activity of inositol 1,4,5-triphosphate receptors (ITPRs). Inhibits agonist-induced intracellular calcium signaling. Enhances inactivation and does not support calcium-dependent facilitation of voltage-dependent P/Q-type calcium channels. Causes calcium-dependent facilitation and inhibits inactivation of L-type calcium channels by binding to the same sites as calmodulin in the C-terminal domain of CACNA1C, but has an opposite effect on channel function. Suppresses the calcium-dependent inactivation of CACNA1D. Inhibits TRPC5 channels. Prevents NMDA receptor-induced cellular degeneration. Required for the normal transfer of light signals through the retina.

Associated metabolites:
Calcium; Magnesium; N-Methyl-D-aspartic acid

Protein: Calcium-binding protein 1 (gene CABP1, UniProt Q9N1R0, BMDBP01597)